STE14 (SGD:S000002818)
Organism: Saccharomyces cerevisiae S288C
Type: Gene Ontology causal activity model

Annotated activities:
- STE14 acts in peptide pheromone maturation [PMID 2050108]
- STE14 has protein C-terminal S-isoprenylcysteine carboxyl O-methyltransferase activity [PMID 8212897]
Other statements:
- STE14 (located in endoplasmic reticulum membrane) [PMID 9693378]
- STE14 (located in endoplasmic reticulum) [PMID 26928762]
- STE14 (located in nuclear inner membrane) [PMID 18923140]